her2 (ZFIN:ZDB-GENE-980526-274)
Organism: Danio rerio
Type: Gene Ontology causal activity model

Annotated activities:
- her2 has DNA-binding transcription factor activity, RNA polymerase II-specific [direct assay: PMID 25446033]
- her2 acts causally upstream of or within neuroblast proliferation [mutant phenotype: PMID 25446033]
- her2 acts causally upstream of or within negative regulation of DNA-templated transcription [direct assay: PMID 25446033]
- her2 acts causally upstream of or within gliogenesis [mutant phenotype: PMID 25446033]
- her2 acts causally upstream of or within negative regulation of neuron differentiation [mutant phenotype: PMID 25446033]
- her2 acts causally upstream of or within regulation of neuron differentiation [genetic interaction: PMID 25948585]
Other statements:
- her2 (located in chromatin) [direct assay: PMID 25446033]